KCNJ9: innate immunity interactions
Curated in InnateDB. Organism: Homo sapiens.

- DRD4 interacts with KCNJ9 (physical association). affinity chromatography technology, PMID 12297500; coimmunoprecipitation, fibroblast, kidney, PMID 12297500
- KCNJ9 interacts with KCNJ6 (physical association). affinity chromatography technology, PMID 12297500; affinity chromatography technology, PMID 10956667; coimmunoprecipitation, fibroblast, kidney, PMID 12297500